MNXR204594: reaction in the MetaNetX namespace

Reaction: PMF [side 1] + digitoxin [side 1] = PMF [side 2] + digitoxin [side 2]
Mass and charge balanced. Transport between compartments.

The same reaction in each source database:
- VMH DIGITOXINt2r: h [extracellular] + Digitoxin [extracellular] => h [cytosol] + Digitoxin [cytosol]
